Pathway figure: Comprehensive review of the progress of cell migration inducing hyaluronidase 1
Paper: A comprehensive review of the progress of cell migration inducing hyaluronidase 1. Xiangguang Miao, et al. Medicine (Baltimore). 2022 Nov 25;101(47):e31610. PMC9704909, F5
Candidate Homo sapiens genes, from OCR of the figure and alias matching: RPSA, LRP1, PTPRA, MVP, WNT1, WNT2, WNT2B, WNT3, WNT3A, WNT4, WNT6, WNT7A, WNT7B, WNT8A, WNT8B, WNT9A, WNT9B, WNT10A, WNT10B, WNT11, WNT16, WNT5A, WNT5B, GSK3A, GSK3B, AXIN1, AXIN2, FZD1, FZD10, FZD2, FZD3, FZD4, FZD5, FZD6, FZD7, FZD8, FZD9, CSNK1A1, KRT1, CSNK1A1L, HNF4A, CEMIP

Caption: Proposed model of CEMIP in Wnt/β-catenin pathway. When the classical Wnt signaling pathway is turned on, the destruction complex formed by Axin, CK1 (casein kinase 1), APC (APC regulator of Wnt signaling pathway), and GSK3β (glycogen synthase kinase 3b) is inactivated to stabilize the β-catenin. Thus, the β-catenin can be transported to the nucleus for modulating transcription of CEMIP. CEMIP = cell migration inducing hyaluronidase 1.
